An enzyme

## Reaction
O-acetyl-L-serine + 3,4-dihydroxypyridine = 3-(3,4-dihydroxypyridin-1-yl)-L-alanine + acetate

## Reactions in KEGG
O-Acetyl-L-serine + 3,4-Dihydroxypyridine + H+ <=> 3-(3,4-Dihydroxypyridin-1-yl)-L-alanine + Acetate (R04091)

## Substrates
O-acetyl-L-serine; 3,4-dihydroxypyridine

## Products
3-(3,4-dihydroxypyridin-1-yl)-L-alanine; acetate

Name of this enzyme: L-mimosine synthase
EC 2.5.1.52
Class: Transferases > Transferring alkyl or aryl groups, other than methyl groups > Transferring alkyl or aryl groups, other than methyl groups (only sub-subclass identified to date)
Systematic name: O-acetyl-L-serine:3,4-dihydroxypyridine 1-(2-amino-2-carboxyethyl)transferase
Also called: O3-acetyl-L-serine acetate-lyase (adding 3,4-dihydroxypyridin-1-yl); 3-O-acetyl-L-serine:3,4-dihydroxypyridine 1-(2-amino-2-carboxyethyl)transferase; O3-acetyl-L-serine:3,4-dihydroxypyridine 1-(2-amino-2-carboxyethyl)transferase

## Comment
Brings about the biosynthesis of L-mimosine in plants of the Mimosa and Leucaena genera. Not identical with EC 2.5.1.51, beta-pyrazolylalanine synthase.

## History
EC 2.5.1.52 created 1989 as EC 4.2.99.15, transferred 2002 to EC 2.5.1.52

## References
Murakoshi I et al. Purification and characterization of beta-(pyrazol-1-yl)-L-alanine synthase from Citrullus vulgaris. Phytochemistry 23:973-977 (1984)
Murakoshi I et al. Purification and characterization of L-mimosine synthase from Leucaena leucocephala. Phytochemistry 23:1905-1908 (1984)
Murakoshi I et al. The enzymic synthesis of beta-substituted alanines. Phytochemistry 11:177-182 (1972)
Noji M et al. Evidence for identity of beta-pyrazolealanine synthase with cysteine synthase in watermelon: formation of beta-pyrazole-alanine by cloned cysteine synthase in vitro and in vivo. Biochem Biophys Res Commun 197:1111-7 (1993) PMID:8280125
